MNXR130561: 3alpha-hydroxysteroid dehydrogenase (Re-specific)

Reaction: NADH + 7alpha-Hydroxy-3-oxo-5-beta-cholanoyl glycinate = glycochenodeoxycholate + NAD(+)
Not balanced or not checked.
Compounds:
- NADH (MNXM10; chebi:57945), C21H27N7O14P2, charge -2, SMILES NC(=O)C1=CN([C@@H]2O[C@H](COP(=O)([O-])OP(=O)([O-])OC[C@H]3O[C@@H](N4C=NC5=C4N=CN=C5N)[C@H](O)[C@@H]3O)[C@@H](O)[C@H]2O)C=CC1
- 7alpha-Hydroxy-3-oxo-5-beta-cholanoyl glycinate (MNXM164391; sabiorkM:26644)
- glycochenodeoxycholate (MNXM732862; chebi:36252), C26H42NO5, charge -1, SMILES C[C@H](CCC(=O)NCC(=O)[O-])[C@H]1CC[C@H]2[C@@H]3[C@H](O)C[C@@H]4C[C@H](O)CC[C@]4(C)[C@H]3CC[C@]12C
- NAD(+) (MNXM8; chebi:57540), C21H26N7O14P2, charge -1, SMILES NC(=O)C1=CC=C[N+]([C@@H]2O[C@H](COP(=O)([O-])OP(=O)([O-])OC[C@H]3O[C@@H](N4C=NC5=C4N=CN=C5N)[C@H](O)[C@@H]3O)[C@@H](O)[C@H]2O)=C1
EC numbers: 1.1.1.213 (3alpha-hydroxysteroid dehydrogenase (Re-specific))

The same reaction in each source database:
- SABIO-RK 11511: NAD+ + Glycochenodeoxycholic acid = NADH + H+ + 7alpha-Hydroxy-3-oxo-5-beta-cholanoyl glycinate
